LPS lipid A biosynthesis in Christiangramia forsetii (strain DSM 17595 / CGMCC 1.15422 / KT0803) (Gramella forsetii)

Class: Bacterial outer membrane biogenesis

Member: UDP-3-O-acylglucosamine N-acyltransferase, gene lpxD (GFO_1776), UniProt A0M2A1, EC 2.3.1.191
  a UDP-3-O-[(3R)-3-hydroxyacyl]-alpha-D-glucosamine + a (3R)-hydroxyacyl-[ACP] = a UDP-2-N,3-O-bis[(3R)-3-hydroxyacyl]-alpha-D-glucosamine + holo-[ACP] + H(+) [RHEA:53836]
  Evidence for the pathway: by sequence model
